MNXR202617: reaction in the MetaNetX namespace

Reaction: L-threonyl-[peptidyl-carrier protein] + salicyl-[ACP] = holo-[ACP] + salicylmethyloxazolinyl-[peptidyl-carrier protein] + H2O
Not balanced or not checked.

The same reaction in each source database:
- Rhea 77235: salicyl-[ACP] + L-threonyl-[peptidyl-carrier protein] = salicylmethyloxazolinyl-[peptidyl-carrier protein] + holo-[ACP] + H2O + H(+)
